# CST3
Organism: Homo sapiens
Identifier: P01034
Protein name: Cystatin-C

Regulation collected from pathway and interaction resources:
- CTSL (Procathepsin L) activates CST3 [HPRD, Wang; PMID 10428479]
- AR (Androgen receptor) regulates transcription of CST3 [HTRIdb; PMID 20610535]
- Binding partners, no direction known: ATXN1 [HPRD, SPIKE; PMID 16713569]; C4A [HPRD, SPIKE; PMID 2304899, 16713569]; CST3 [HINT, IntAct, Lit-BM-17; PMID 15312769, 16170782, 20175878, 21074623, 25479090, 26865059, 31330077, 9268658]; CTSB [BioGRID, HINT, HPRD, SPIKE; PMID 22693552, 11115496, 14503883, 1996959, 33961781, 7890620, 16713569]; CTSS [HPRD, SPIKE; PMID 11115496, 7890620, 16713569]; PDZD2 [HPRD, SPIKE; PMID 1731767, 16713569]

Intercellular roles and location: ecm, ecm regulator, extracellular, intracellular, secreted, secreted peptidase inhibitor